Peroxidasin-like protein (gene PXDNL, UniProt A1KZ92, HMDBP07960, locus 8q11.22-q11.23); also called Cardiac peroxidase, Vascular peroxidase 2, polysomal ribonuclease 1, PRM1

Organism: Homo sapiens
EC: 1.-.-.-
Location: Secreted (Potential)
General function: Involved in peroxidase activity
Specific function: Isoform PMR1: Endonuclease selectively degrading some target mRNAs while they are engaged by translating ribosomes, among which albumin and beta-globin mRNAs.
Domains: An_peroxidase (PF03098), I-set (PF07679), VWC (PF00093), LRR_1 (PF00560)

Reactions:
phenolic donor + Hydrogen peroxide = phenoxyl radical of the donor + Water (experimental data)

Associated metabolites:
Calcium; Heme; Fe2+; Hydrogen peroxide; Water

Gene Ontology:
Biological process: hydrogen peroxide catabolic process; nucleic acid phosphodiester bond hydrolysis
Cellular component: extracellular space; cytoplasm
Function: cation binding; metal ion binding; binding; ion binding; transition metal ion binding; peroxidase activity; protein binding; heme binding; antioxidant activity; iron ion binding
Molecular function: peroxidase activity; heme binding; endonuclease activity; metal ion binding
Process: response to oxidative stress; response to stress; response to stimulus; oxidation reduction; metabolic process

References:
PMID 14702039, PMID 16421571, PMID 18929642